RAS signaling pathway with proteins mutated in JMML in red
JMML genomics and decisions. Charlotte M. Niemeyer. Hematology Am Soc Hematol Educ Program. 2018 Nov 30;2018(1):307-312. PMC6245977, F1

The RAS signaling pathway with proteins mutated in JMML in red.

Candidate Homo sapiens genes, from OCR of the figure and alias matching: GRB2, JAK2, GAB2, CBL, MTOR
